CHRND: pathway-derived functional interactions
Reactome functional interaction network. Organism: Homo sapiens.

CHRND is functionally linked, without direction, to [same complex] CHRNA3, CHRNB4.